Curated chemical-gene interactions, Comparative Toxicogenomics Database (part 17 of 28)
Organism: Homo sapiens

- [the compound Chloride results in increased abundance of the compound] which results in increased expression of PKDCC mRNA (PMID 35301059)
- [the compound Chloride results in increased abundance of the compound] which results in decreased expression of PKHD1 mRNA (PMID 35301059)
- 3-methyladenine inhibits the reaction [[the compound Chloride results in increased abundance of the compound] which results in increased expression of PKM protein] (PMID 34481905, 36336208)
- AZD3965 inhibits the reaction [[the compound Chloride results in increased abundance of the compound] which results in increased expression of PKM protein] (PMID 36336208)
- [the compound Chloride results in increased abundance of the compound] promotes the reaction [Glycine results in increased expression of PKM protein] (PMID 39427783)
- [[the compound Chloride results in increased abundance of the compound] which co-treated with Palmitic Acid] results in increased expression of PKM protein (PMID 39296152)
- [the compound Chloride results in increased abundance of the compound] which results in increased expression of PKM protein (PMID 34481905, 36336208, 39296152)
- Carbonyl Cyanide m-Chlorophenyl Hydrazone inhibits the reaction [[the compound Chloride results in increased abundance of the compound] which results in increased expression of PKM protein] (PMID 34481905)
- Glycine promotes the reaction [[the compound Chloride results in increased abundance of the compound] which results in increased expression of PKM protein] (PMID 39427783)
- Lactic Acid promotes the reaction [[the compound Chloride results in increased abundance of the compound] which results in increased expression of PKM protein] (PMID 36336208)
- Sirolimus inhibits the reaction [[the compound Chloride results in increased abundance of the compound] which results in increased expression of PKM protein] (PMID 36336208)
- [the compound Chloride results in increased abundance of the compound] which results in decreased expression of PKP4 mRNA (PMID 35301059)
- [the compound Chloride results in increased abundance of the compound] which results in decreased expression of PLA2G2D mRNA (PMID 35301059)
- [the compound Chloride results in increased abundance of the compound] which results in increased expression of PLAAT3 mRNA (PMID 31738976)
- [the compound Chloride results in increased abundance of the compound] which results in increased expression of PLAC1 mRNA (PMID 31738976)
- [the compound Chloride results in increased abundance of the compound] which results in decreased expression of PLAGL1 mRNA (PMID 35301059)
- [the compound Chloride results in increased abundance of the compound] which results in decreased expression of PLAGL2 mRNA (PMID 35301059)
- 2-(2-amino-3-methoxyphenyl)-4H-1-benzopyran-4-one inhibits the reaction [the compound results in increased expression of PLAUR mRNA] (PMID 25069788)
- 2-bromopalmitate inhibits the reaction [[the compound Chloride results in increased abundance of the compound] which results in increased palmitoylation of PLBD2 protein] (PMID 38195004)
- [the compound Chloride results in increased abundance of the compound] which results in increased palmitoylation of PLBD2 protein (PMID 38195004)
- [the compound Chloride results in increased abundance of the compound] which results in increased expression of PLCD4 mRNA (PMID 35301059)
- [the compound Chloride results in increased abundance of the compound] which results in increased expression of PLCG2 mRNA (PMID 35301059)
- [the compound Chloride results in increased abundance of the compound] which results in increased expression of PLCXD1 mRNA (PMID 35301059)
- 2-bromopalmitate inhibits the reaction [[the compound Chloride results in increased abundance of the compound] which results in increased palmitoylation of PLD3 protein] (PMID 38195004)
- [the compound Chloride results in increased abundance of the compound] which results in increased palmitoylation of PLD3 protein (PMID 38195004)
- [the compound Chloride results in increased abundance of the compound] which results in increased expression of PLEC mRNA (PMID 35301059)
- [the compound Chloride results in increased abundance of the compound] which results in increased expression of PLEKHA2 mRNA (PMID 35301059)
- [the compound Chloride results in increased abundance of the compound] which results in decreased expression of PLEKHA4 mRNA (PMID 35301059)
- [the compound Chloride results in increased abundance of the compound] which results in increased expression of PLEKHA8P1 mRNA (PMID 35301059)
- [the compound Chloride results in increased abundance of the compound] which results in increased expression of PLEKHF1 mRNA (PMID 35301059)
- [the compound Chloride results in increased abundance of the compound] which results in decreased expression of PLEKHG2 mRNA (PMID 35301059)
- [the compound Chloride results in increased abundance of the compound] which results in decreased expression of PLEKHG4B mRNA (PMID 35301059)
- [the compound Chloride results in increased abundance of the compound] which results in increased expression of PLEKHJ1 mRNA (PMID 35301059)
- [the compound Chloride results in increased abundance of the compound] which results in increased expression of PLEKHO2 mRNA (PMID 35301059)
- [the compound Chloride results in increased abundance of the compound] which results in decreased expression of PLET1 mRNA (PMID 35301059)
- [the compound Chloride results in increased abundance of the compound] which results in increased expression of PLGLB1 mRNA (PMID 35301059)
- 2-bromopalmitate inhibits the reaction [[the compound Chloride results in increased abundance of the compound] which results in increased palmitoylation of PLIN3 protein] (PMID 38195004)
- [the compound Chloride results in increased abundance of the compound] which results in increased expression of PLIN3 mRNA (PMID 35301059)
- [the compound Chloride results in increased abundance of the compound] which results in increased palmitoylation of PLIN3 protein (PMID 38195004)
- [the compound Chloride results in increased abundance of the compound] which results in increased expression of PLIN4 mRNA (PMID 35301059)
- [the compound Chloride results in increased abundance of the compound] which results in decreased expression of PLK1 mRNA (PMID 35301059)
- [the compound Chloride results in increased abundance of the compound] which results in increased expression of PLLP mRNA (PMID 35301059)
- 2-bromopalmitate inhibits the reaction [[the compound Chloride results in increased abundance of the compound] which results in increased palmitoylation of PLOD2 protein] (PMID 38195004)
- [the compound Chloride results in increased abundance of the compound] which results in increased palmitoylation of PLOD2 protein (PMID 38195004)
- [the compound Chloride results in increased abundance of the compound] which results in decreased expression of PLP1 mRNA (PMID 35301059)
- 2-bromopalmitate inhibits the reaction [[the compound Chloride results in increased abundance of the compound] which results in increased palmitoylation of PLP2 protein] (PMID 38195004)
- [the compound Chloride results in increased abundance of the compound] which results in decreased expression of PLP2 mRNA (PMID 35301059)
- [the compound Chloride results in increased abundance of the compound] which results in increased palmitoylation of PLP2 protein (PMID 38195004)
- [the compound Chloride results in increased abundance of the compound] which results in decreased expression of PLPP3 mRNA (PMID 35301059)
- 2-bromopalmitate inhibits the reaction [[the compound Chloride results in increased abundance of the compound] which results in increased palmitoylation of PLPP7 protein] (PMID 38195004)
- [the compound Chloride results in increased abundance of the compound] which results in increased palmitoylation of PLPP7 protein (PMID 38195004)
- [the compound Chloride results in increased abundance of the compound] which results in decreased expression of PLPPR4 mRNA (PMID 35301059)
- 2-bromopalmitate inhibits the reaction [[the compound Chloride results in increased abundance of the compound] which results in increased palmitoylation of PLRG1 protein] (PMID 38195004)
- [the compound Chloride results in increased abundance of the compound] which results in increased palmitoylation of PLRG1 protein (PMID 38195004)
- 2-bromopalmitate inhibits the reaction [[the compound Chloride results in increased abundance of the compound] which results in increased palmitoylation of PLSCR3 protein] (PMID 38195004)
- [the compound Chloride results in increased abundance of the compound] which results in decreased expression of PLSCR3 mRNA (PMID 35301059)
- [the compound Chloride results in increased abundance of the compound] which results in increased palmitoylation of PLSCR3 protein (PMID 38195004)
- [the compound Chloride results in increased abundance of the compound] which results in increased expression of PLSCR4 mRNA (PMID 35301059)
- [the compound Chloride results in increased abundance of the compound] which results in decreased expression of PLXDC1 mRNA (PMID 35301059)
- [the compound Chloride results in increased abundance of the compound] which results in decreased expression of PLXDC2 mRNA (PMID 35301059)
- 2-bromopalmitate inhibits the reaction [[the compound Chloride results in increased abundance of the compound] which results in increased palmitoylation of PLXNB2 protein] (PMID 38195004)
- [the compound Chloride results in increased abundance of the compound] which results in increased palmitoylation of PLXNB2 protein (PMID 38195004)
- [the compound Chloride results in increased abundance of the compound] which results in decreased expression of PM20D1 mRNA (PMID 35301059)
- [the compound Chloride results in increased abundance of the compound] which results in increased expression of PMAIP1 protein (PMID 28949029)
- fenvalerate inhibits the reaction [[the compound Chloride results in increased abundance of the compound] which results in increased expression of PMAIP1 protein] (PMID 28949029)
- [the compound Chloride results in increased abundance of the compound] which results in increased expression of PMM1 mRNA (PMID 35301059)
- [the compound Chloride results in increased abundance of the compound] which results in increased expression of PMS2 mRNA (PMID 31390735)
- [the compound Chloride results in increased abundance of the compound] which results in increased expression of PMS2 protein (PMID 31390735)
- [the compound Chloride results in increased abundance of the compound] which results in increased expression of PMVK mRNA (PMID 35301059)
- [the compound Chloride results in increased abundance of the compound] which results in increased expression of PNPLA3 mRNA (PMID 35301059)
- [the compound Chloride results in increased abundance of the compound] which results in decreased expression of PODN mRNA (PMID 35301059)
- [the compound Chloride results in increased abundance of the compound] which results in increased expression of POGK mRNA (PMID 35301059)
- [the compound Chloride results in increased abundance of the compound] which results in increased expression of POGLUT1 mRNA (PMID 35301059)
- [the compound Chloride results in increased abundance of the compound] which results in decreased expression of POGZ mRNA (PMID 35301059)
- [the compound Chloride results in increased abundance of the compound] which results in increased expression of POLA1 mRNA (PMID 35301059)
- [the compound Chloride results in increased abundance of the compound] which results in increased expression of POLD4 mRNA (PMID 35301059)
- [the compound Chloride results in increased abundance of the compound] which results in increased expression of POLR1A mRNA (PMID 35301059)
- [the compound Chloride results in increased abundance of the compound] which results in increased expression of POLR1H mRNA (PMID 35301059)
- [the compound Chloride results in increased abundance of the compound] which results in decreased expression of POLR2A mRNA (PMID 35301059)
- 2-bromopalmitate inhibits the reaction [[the compound Chloride results in increased abundance of the compound] which results in increased palmitoylation of POLR2B protein] (PMID 38195004)
- [the compound Chloride results in increased abundance of the compound] which results in increased palmitoylation of POLR2B protein (PMID 38195004)
- [the compound Chloride results in increased abundance of the compound] which results in decreased expression of POLR3C mRNA (PMID 35301059)
- [the compound Chloride results in increased abundance of the compound] which results in increased expression of POLR3E mRNA (PMID 35301059)
- [the compound Chloride results in increased abundance of the compound] which results in decreased expression of POM121 mRNA (PMID 35301059)
- [the compound Chloride results in increased abundance of the compound] which results in decreased expression of POM121C mRNA (PMID 35301059)
- [the compound Chloride results in increased abundance of the compound] which results in increased expression of POMGNT1 mRNA (PMID 35301059)
- [the compound Chloride results in increased abundance of the compound] which results in increased expression of POMP mRNA (PMID 35301059)
- PON1 protein binds to the compound (PMID 23896426)
- [the compound Chloride results in increased abundance of the compound] which results in decreased expression of POPDC1 mRNA (PMID 35301059)
- [sulforaphane co-treated with the compound] results in increased expression of POR mRNA (PMID 31035011)
- [the compound Chloride results in increased abundance of the compound] which results in decreased expression of PORCN mRNA (PMID 35301059)
- [the compound Chloride results in increased abundance of the compound] which results in decreased expression of POSTN mRNA (PMID 29741670)
- [the compound Chloride results in increased abundance of the compound] which results in decreased expression of POU2F1 mRNA (PMID 35301059)
- [the compound Chloride results in increased abundance of the compound] which results in decreased expression of PPARD mRNA (PMID 35301059)
- PPARD protein affects the susceptibility to the compound (PMID 35955783)
- [the compound Chloride results in increased abundance of the compound] which results in decreased expression of PPARG protein (PMID 32917723)
- [the compound Chloride results in increased abundance of the compound] which results in increased expression of PPARG mRNA (PMID 35301059, 36602393)
- MitoTEMPO inhibits the reaction [[the compound Chloride results in increased abundance of the compound] which results in decreased expression of PPARG protein] (PMID 32917723)
- PPARG protein inhibits the reaction [[the compound Chloride results in increased abundance of the compound] which affects the localization of RELA protein] (PMID 32917723)
- PPARG protein inhibits the reaction [[the compound Chloride results in increased abundance of the compound] which results in decreased expression of TGFB1 mRNA] (PMID 32917723)
- PPARG protein inhibits the reaction [[the compound Chloride results in increased abundance of the compound] which results in decreased phosphorylation of STAT6 protein] (PMID 32917723)
- PPARG protein inhibits the reaction [[the compound Chloride results in increased abundance of the compound] which results in increased expression of TNF mRNA] (PMID 32917723)
- PPARG protein inhibits the reaction [[the compound Chloride results in increased abundance of the compound] which results in increased phosphorylation of and affects the localization of STAT1 protein] (PMID 32917723)
- [the compound Chloride results in increased abundance of the compound] which results in decreased expression of PPARGC1A mRNA (PMID 35301059)
- luzindole inhibits the reaction [Melatonin inhibits the reaction [the compound results in increased acetylation of PPARGC1A protein]] (PMID 25159133)
- Melatonin inhibits the reaction [the compound results in increased acetylation of PPARGC1A protein] (PMID 25159133)
- sirtinol inhibits the reaction [Melatonin inhibits the reaction [the compound results in increased acetylation of PPARGC1A protein]] (PMID 25159133)
- 2-bromopalmitate inhibits the reaction [[the compound Chloride results in increased abundance of the compound] which results in increased palmitoylation of PPAT protein] (PMID 38195004)
- [the compound Chloride results in increased abundance of the compound] which results in increased palmitoylation of PPAT protein (PMID 38195004)
- PPBP protein binds to the compound (PMID 23896426)
- [the compound Chloride results in increased abundance of the compound] which results in decreased expression of PPDPF mRNA (PMID 35301059)
- 2-bromopalmitate inhibits the reaction [[the compound Chloride results in increased abundance of the compound] which results in increased palmitoylation of PPP1CA protein] (PMID 38195004)
- [the compound Chloride results in increased abundance of the compound] which results in increased palmitoylation of PPP1CA protein (PMID 38195004)
- [the compound Chloride results in increased abundance of the compound] which results in increased expression of PPP1CB mRNA (PMID 35301059)
- [the compound Chloride results in increased abundance of the compound] which results in increased expression of PPP1R15A mRNA (PMID 31738976)
- [the compound Chloride results in increased abundance of the compound] which results in increased expression of PPP1R27 mRNA (PMID 31738976)
- [the compound Chloride results in increased abundance of the compound] which results in increased expression of PPP1R3B mRNA (PMID 35301059)
- [the compound Chloride results in increased abundance of the compound] which results in increased expression of PPP1R8 mRNA (PMID 35301059)
- 2-bromopalmitate inhibits the reaction [[the compound Chloride results in increased abundance of the compound] which results in increased palmitoylation of PPP2R1A protein] (PMID 38195004)
- [the compound Chloride results in increased abundance of the compound] which results in increased palmitoylation of PPP2R1A protein (PMID 38195004)
- [the compound Chloride results in increased abundance of the compound] which results in increased expression of PPP2R3C mRNA (PMID 35301059)
- [the compound Chloride results in increased abundance of the compound] which results in increased expression of PPP3R1 mRNA (PMID 35301059)
- [the compound Chloride results in increased abundance of the compound] which results in increased expression of PPP4R2 mRNA (PMID 35301059)
- [the compound Chloride results in increased abundance of the compound] which results in increased expression of PPT1 mRNA (PMID 35301059)
- [the compound Chloride results in increased abundance of the compound] which results in increased expression of PPTC7 mRNA (PMID 35301059)
- [the compound Chloride results in increased abundance of the compound] which results in decreased expression of PRC1-AS1 mRNA (PMID 35301059)
- [the compound Chloride results in increased abundance of the compound] which results in decreased expression of PRCC mRNA (PMID 35301059)
- [the compound Chloride results in increased abundance of the compound] which results in decreased expression of PRDM10 mRNA (PMID 35301059)
- [the compound Chloride results in increased abundance of the compound] which results in decreased expression of PRDM14 mRNA (PMID 35301059)
- [the compound Chloride results in increased abundance of the compound] which results in decreased expression of PRDM2 mRNA (PMID 35301059)
- [the compound Chloride results in increased abundance of the compound] which results in increased expression of PRDX1 mRNA (PMID 35301059, 37325564)
- [the compound Chloride results in increased abundance of the compound] which results in increased expression of PRDX1 protein (PMID 33040242)
- [the compound Chloride results in increased abundance of the compound] which results in decreased expression of PRDX4 protein (PMID 33040242)
- [the compound Chloride results in increased abundance of the compound] which results in increased expression of PRDX4 mRNA (PMID 35301059)
- 2-bromopalmitate inhibits the reaction [[the compound Chloride results in increased abundance of the compound] which results in increased palmitoylation of PRDX6 protein] (PMID 38195004)
- [the compound Chloride results in increased abundance of the compound] which results in increased palmitoylation of PRDX6 protein (PMID 38195004)
- [the compound Chloride results in increased abundance of the compound] which results in increased expression of PREB mRNA (PMID 35301059)
- [the compound Chloride results in increased abundance of the compound] which results in decreased expression of PRELP mRNA (PMID 35301059)
- 2-bromopalmitate inhibits the reaction [[the compound Chloride results in increased abundance of the compound] which results in increased palmitoylation of PREP protein] (PMID 38195004)
- [the compound Chloride results in increased abundance of the compound] which results in increased palmitoylation of PREP protein (PMID 38195004)
- [the compound Chloride results in increased abundance of the compound] which results in decreased expression of PRG2 mRNA (PMID 35301059)
- [the compound Chloride results in increased abundance of the compound] which results in decreased expression of PRG4 mRNA (PMID 35301059)
- [the compound Chloride results in increased abundance of the compound] which results in decreased expression of PRKACA mRNA (PMID 35301059)
- Selenium inhibits the reaction [the compound results in decreased expression of PRKAG2 mRNA] (PMID 34773240)
- [the compound Chloride results in increased abundance of the compound] which results in increased expression of PRKAR1A mRNA (PMID 35301059)
- 2-bromopalmitate inhibits the reaction [[the compound Chloride results in increased abundance of the compound] which results in increased palmitoylation of PRKCSH protein] (PMID 38195004)
- [the compound Chloride results in increased abundance of the compound] which results in increased palmitoylation of PRKCSH protein (PMID 38195004)
- [the compound Chloride results in increased abundance of the compound] which results in increased expression of PRKN protein (PMID 32142837)
- [the compound Chloride results in increased abundance of the compound] which results in increased expression of PRKRA mRNA (PMID 35301059)
- [the compound Chloride results in increased abundance of the compound] which results in decreased expression of PRKRIP1 mRNA (PMID 35301059)
- the compound inhibits the reaction [[Medroxyprogesterone Acetate co-treated with Cyclic AMP] results in increased expression of PRL mRNA] (PMID 39892737)
- the compound inhibits the reaction [[Medroxyprogesterone Acetate co-treated with Cyclic AMP] results in increased expression of PRL protein] (PMID 39892737)
- [the compound Chloride results in increased abundance of the compound] which results in increased expression of PRM2 mRNA (PMID 35301059)
- 2-bromopalmitate inhibits the reaction [[the compound Chloride results in increased abundance of the compound] which results in increased palmitoylation of PRMT1 protein] (PMID 38195004)
- [the compound Chloride results in increased abundance of the compound] which results in increased palmitoylation of PRMT1 protein (PMID 38195004)
- [the compound Chloride results in increased abundance of the compound] which results in increased expression of PRMT9 mRNA (PMID 35301059)
- [the compound Chloride results in increased abundance of the compound] which results in increased expression of PRNP mRNA (PMID 35301059)
- [the compound analog co-treated with Selenium analog co-treated with zinc sulfide analog] results in decreased expression of PROC mRNA (PMID 21481475)
- [the compound Chloride results in increased abundance of the compound] which results in decreased expression of PROCA1 mRNA (PMID 35301059)
- [the compound Chloride results in increased abundance of the compound] which results in decreased expression of PRODH2 mRNA (PMID 35301059)
- [the compound Chloride results in increased abundance of the compound] which results in increased expression of PROS1 mRNA (PMID 35301059)
- [the compound Chloride results in increased abundance of the compound] which results in decreased expression of PROSER1 mRNA (PMID 35301059)
- [the compound Chloride results in increased abundance of the compound] which results in decreased expression of PROSER3 mRNA (PMID 35301059)
- [the compound Chloride results in increased abundance of the compound] which results in increased expression of PRPF6 mRNA (PMID 35301059)
- [the compound Chloride results in increased abundance of the compound] which results in increased expression of PRPS1 mRNA (PMID 35301059)
- [the compound Chloride results in increased abundance of the compound] which results in decreased expression of PRR11 mRNA (PMID 35301059)
- [the compound Chloride results in increased abundance of the compound] which results in decreased expression of PRR21 mRNA (PMID 35301059)
- [the compound Chloride results in increased abundance of the compound] which results in decreased expression of PRR4 mRNA (PMID 35301059)
- [the compound Chloride results in increased abundance of the compound] which results in increased expression of PRR5-ARHGAP8 mRNA (PMID 35301059)
- [the compound Chloride results in increased abundance of the compound] which results in decreased expression of PRRC2C mRNA (PMID 35301059)
- [the compound Chloride results in increased abundance of the compound] which results in increased expression of PRSS41 mRNA (PMID 35301059)
- [the compound Chloride results in increased abundance of the compound] which results in decreased expression of PRSS57 mRNA (PMID 35301059)
- [the compound Chloride results in increased abundance of the compound] which results in decreased expression of PRSS59P mRNA (PMID 35301059)
- [the compound Chloride results in increased abundance of the compound] which results in increased expression of PRXL2A mRNA (PMID 35301059)
- [the compound Chloride results in increased abundance of the compound] which results in decreased expression of PRXL2B mRNA (PMID 35301059)
- [the compound Chloride results in increased abundance of the compound] which results in increased expression of PSAT1 protein (PMID 33040242)
- [the compound Chloride results in increased abundance of the compound] which results in increased expression of PSENEN mRNA (PMID 35301059)
- [the compound Chloride results in increased abundance of the compound] which results in decreased expression of PSG5 mRNA (PMID 35301059)
- [the compound Chloride results in increased abundance of the compound] which results in increased expression of PSMA3-AS1 mRNA (PMID 35301059)
- [the compound Chloride results in increased abundance of the compound] which results in increased expression of PSMB1 protein (PMID 33040242)
- 2-bromopalmitate inhibits the reaction [[the compound Chloride results in increased abundance of the compound] which results in increased palmitoylation of PSMB2 protein] (PMID 38195004)
- [the compound Chloride results in increased abundance of the compound] which results in increased palmitoylation of PSMB2 protein (PMID 38195004)
- 2-bromopalmitate inhibits the reaction [[the compound Chloride results in increased abundance of the compound] which results in increased palmitoylation of PSMB3 protein] (PMID 38195004)
- [the compound Chloride results in increased abundance of the compound] which results in increased expression of PSMB3 mRNA (PMID 35301059)
- [the compound Chloride results in increased abundance of the compound] which results in increased palmitoylation of PSMB3 protein (PMID 38195004)
- [the compound Chloride results in increased abundance of the compound] which results in increased expression of PSMB4 mRNA (PMID 35301059)
- [the compound Chloride results in increased abundance of the compound] which results in increased expression of PSMB6 mRNA (PMID 35301059)
- 2-bromopalmitate inhibits the reaction [[the compound Chloride results in increased abundance of the compound] which results in increased palmitoylation of PSMC1 protein] (PMID 38195004)
- [the compound Chloride results in increased abundance of the compound] which results in increased palmitoylation of PSMC1 protein (PMID 38195004)
- 2-bromopalmitate inhibits the reaction [[the compound Chloride results in increased abundance of the compound] which results in increased palmitoylation of PSMC2 protein] (PMID 38195004)
- [the compound Chloride results in increased abundance of the compound] which results in increased palmitoylation of PSMC2 protein (PMID 38195004)
- 2-bromopalmitate inhibits the reaction [[the compound Chloride results in increased abundance of the compound] which results in increased palmitoylation of PSMC3 protein] (PMID 38195004)
- [the compound Chloride results in increased abundance of the compound] which results in increased palmitoylation of PSMC3 protein (PMID 38195004)
- [the compound Chloride results in increased abundance of the compound] which results in increased expression of PSMC5 mRNA (PMID 35301059)
- [the compound Chloride results in increased abundance of the compound] which results in increased expression of PSMC6 mRNA (PMID 35301059)
- 2-bromopalmitate inhibits the reaction [[the compound Chloride results in increased abundance of the compound] which results in increased palmitoylation of PSMD14 protein] (PMID 38195004)
- [the compound Chloride results in increased abundance of the compound] which results in increased expression of PSMD14 mRNA (PMID 35301059)
- [the compound Chloride results in increased abundance of the compound] which results in increased palmitoylation of PSMD14 protein (PMID 38195004)

Compound: Cadmium (MeSH D002104)
